CNTN1+CNTNAP1
Organism: Homo sapiens
Identifier: complex of P78357_Q12860

Regulation collected from pathway and interaction resources:
1. KCNA1 (Potassium voltage-gated channel subfamily A member 1) acts on CNTN1+CNTNAP1 [Cellinker; PMID 14592966]
2. KCNA2 (Potassium voltage-gated channel subfamily A member 2) acts on CNTN1+CNTNAP1 [Cellinker; PMID 14592966]
3. RTN4 (Reticulon-4) acts on CNTN1+CNTNAP1 [Cellinker; PMID 14592966]
4. Signalling regulators without a cited paper, each acts on CNTN1+CNTNAP1: NFASC [CellChatDB]

Intercellular roles and location: adhesion, cell adhesion, cell surface, cell surface ligand, extracellular, plasma membrane, plasma membrane transmembrane, receptor